Operon: dfp
Species: Escherichia coli K-12 MG1655
Database: RegulonDB 14.5
Location: 3812731-3813951, forward strand
Promoter sequences: the transcription start is the capital letter

Genes in order:
1. dfp (b3639): fused 4'-phosphopantothenoylcysteine decarboxylase and phosphopantothenoylcysteine synthetase

Transcription units:
- dfp, from promoter dfpp, start -28 from dfp, sequence gcaaagtgaatctcaggtgaaggcacgacaacaaaagtattgtgataaaatcgccaacttCtggtgtcaccctacaggaaa. Weak evidence, PMID 2999089, 34475859.
